Pathway figure: The relationship between apoptosis signal regulating kinase 1 (ASK1) and c-Jun N-terminal kinases (JNK)/p38 pathway activated by various stresses
Paper: Apoptosis Signal Regulating Kinase 1 (ASK1): Potential as a Therapeutic Target for Alzheimer’s Disease. Juhyun Song, et al. Int J Mol Sci. 2014 Feb;15(2):2119-2129. PMC3958840, F1
Text mining of the figure suggests these Homo sapiens genes: MAPK11, MAPK13, MAPK12, TRAF6, MAPK9, MAPK8, MAPK14, MAP3K5, MAPK10, TRAF2

Caption: Schematic representation of the relationship between apoptosis signal regulating kinase 1 (ASK1) and c-Jun N-terminal kinases (JNK)/p38 pathway activated by various stresses. Various stresses including oxidative stress, ER stress, and bacterial infection, generate reactive oxygen species (ROS). ASK1 activates by forming ASK1 signalosome with TNF receptor-associated factor (TRAF)2/TRAF6. The ASK1 signalosome induces the JNK/p38 pathway and regulates a variety of cellular signal pathways including cell death, cell survival, and the cell differentiation pathway.
